MNXR204715: reaction in the MetaNetX namespace

Reaction: (9Z)-octadecenoate (MNXM1364393) + acyl carrier protein (MNXM1563620) = cis-octadec-11-enoyl-[acyl-carrier protein] (n-C18:1) (MNXM1564047) + H2O (WATER)
Not balanced or not checked.

The same reaction in each source database:
- VMH FA181ACPH: Water + cis-octadec-11-enoyl-[acyl-carrier protein] (n-C18:1) => h + acyl carrier protein + octadecenoate (n-C18:1)
